xylitol kinase
Rhea reaction RHEA:20209

Enzyme classification: EC 2.7.1.122, xylitol kinase
Equation: xylitol + ATP = xylitol 5-phosphate + ADP + H(+)
Left side:
- xylitol: CHEBI:17151; formula C5H12O5, charge 0; SMILES OC[C@@H](O)[C@H](O)[C@@H](O)CO
- ATP [ATP(4−)]: CHEBI:30616; formula C10H12N5O13P3, charge -4; SMILES Nc1ncnc2c1ncn2[C@@H]1O[C@H](COP(=O)([O-])OP(=O)([O-])OP(=O)([O-])[O-])[C@@H](O)[C@H]1O
Right side:
- xylitol 5-phosphate [xylitol 5-phosphate(2−)]: CHEBI:370252; formula C5H11O8P, charge -2; SMILES O=P([O-])([O-])OC[C@@H](O)[C@H](O)[C@@H](O)CO
- ADP [ADP(3−)]: CHEBI:456216; formula C10H12N5O10P2, charge -3; SMILES Nc1ncnc2c1ncn2[C@@H]1O[C@H](COP(=O)([O-])OP(=O)([O-])[O-])[C@@H](O)[C@H]1O
- H(+) [hydron]: CHEBI:15378; formula H, charge 1; SMILES [H+]
Reaction SMILES (left to right): OC[C@@H](O)[C@H](O)[C@@H](O)CO.NC1=NC=NC2=C1N=CN2[C@@H]1O[C@H](COP(=O)([O-])OP(=O)([O-])OP(=O)([O-])[O-])[C@@H](O)[C@H]1O>>O=P([O-])([O-])OC[C@@H](O)[C@H](O)[C@@H](O)CO.NC1=NC=NC2=C1N=CN2[C@@H]1O[C@H](COP(=O)([O-])OP(=O)([O-])[O-])[C@@H](O)[C@H]1O.[H+]
Status: approved, chemically balanced.
Gene Ontology function: GO:0050400 xylitol kinase activity
Cross-references: MetaCyc XYLITOL-KINASE-RXN; KEGG R02136

Literature: PMID:6730972
